Pathway figure: Three architectural refuges mediating therapy resistance
Paper: Architectural Refuges: Mapping Spatial Heterogeneity and Niche-Mediated Drug Resistance in Gastric and Esophageal Adenocarcinomas. Krishnapriya Thangaretnam, et al. Cancers (Basel). 2026 Jun;18(11). PMC13255619, F1
Possible Homo sapiens genes, matched automatically to the figure's text: SIGLEC10, CD74, MIF, USP14, SPP1, PTLS, NAMPT, ITGA5

Caption: Schematic representation of the three architectural refuges mediating therapy resistance. (A) The Excluded Niche is characterized by a dense extracellular matrix forming a physical wall, showing the spatial segregation of inflammatory CAFs (iCAFs) near the tumor core and myofibroblastic CAFs (myCAFs) at the outer margin. It also depicts abnormal vascular coverage by GPR116-positive pericytes, which restricts therapeutic drug delivery. (B) The Immune-Tolerant Niche visually depicts the cellular and molecular interactions that drive immune exhaustion. Exhausted CD8+ T cells and immunosuppressive SPP1-positive macrophages are interacting directly with tumor cells via the MIF/CD74 axis. Additionally, the USP14 signaling pathway recruits myeloid-derived suppressor cells (MDSCs) and an immature peritumoral tertiary lymphoid structure (pTLS) physically enclosed by a fibrotic barrier. (C) The Metabolic Niche portrays a nutrient-deprived hypoxic core where cancer cells exhibit mitochondrial defects. It highlights the endothelial-derived NAMPT/ITGA5 signaling axis, providing metabolic support, along with lipid accumulation at the tumor margin, which together select for dormant, stem-like cancer cell populations
